Organism: Chlamydia muridarum (strain MoPn / Nigg)

Sub-pathway: 3-deoxy-D-manno-octulosonate from D-ribulose 5-phosphate
Step 2 of 3: 2-dehydro-3-deoxyphosphooctonate aldolase, gene kdsA (TC_0025), UniProt Q9PLS0, EC 2.5.1.55
  D-arabinose 5-phosphate + phosphoenolpyruvate + H2O = 3-deoxy-alpha-D-manno-2-octulosonate-8-phosphate + phosphate [RHEA:14053]
  Location: Cytoplasm

Pathway: 3-deoxy-D-manno-octulosonate biosynthesis (carbohydrate biosynthesis) in Chlamydia muridarum (strain MoPn / Nigg).
